# 3-Hydroxymethyl ceph-3-em-4-carboxylate
KEGG compound C04448

## Properties
* Formula: C9H8N2O5SR2

## Reactions
* Carbamoyl phosphate + 3-Hydroxymethyl ceph-3-em-4-carboxylate <=> Orthophosphate + 3-Carbamoyloxymethylcephem (R04281, EC 2.1.3.7)

## Comment
* Generic compound in reaction hierarchy

## Cross-references
* PubChem: 7077
* ChEBI: 47879
